A drug

[Properties]
Formula: C9H12BNO4
Exact mass: 209.0859
Mol weight: 209.01

[Efficacy]
Antiglaucoma, Adrenergic receptor agonist

[Targets]
ADRA1
ADRA2
ADRB

[Pathways of the targets]
cAMP signaling pathway (hsa04024)
Neuroactive ligand-receptor interaction (hsa04080)

Name of this drug: Epinephryl borate (USP)
KEGG drug D04026
Also called: Epinal (TN)

[Classification]
Target-based classification of drugs > G Protein-coupled receptors > Rhodopsin family > Adrenaline > ADRA1
Target-based classification of drugs > G Protein-coupled receptors > Rhodopsin family > Adrenaline > ADRA2
Target-based classification of drugs > G Protein-coupled receptors > Rhodopsin family > Adrenaline > ADRB

[Cross-references]
CAS: 5579-16-8
PubChem: 47205994
NIKKAJI: J9.850G
